Mitochondrial quality control mechanisms as molecular targets in cardiac ageing
Mitochondrial quality control mechanisms as molecular targets in cardiac ageing. Anna Picca, et al. Nat Rev Cardiol. 2018 Sep;15(9):543-554. PMC6283278, Fig. 2 |

The age-related surge in generation of reactive oxygen species (ROS) arising primarily from the accumulation of dysfunctional mitochondria causes nuclear DNA damage and activates 5′-AMP-activated protein kinase (AMPK) signalling. The latter, in turn, inhibits NAD-dependent protein deacetylase sirtuin 1 (SIRT1) activity. The decrease in NAD+ levels in the setting of oxidative stress further affects SIRT1, resulting in decreased levels of proliferator-activated receptor- γ co-activator 1α (PGC1α), leading to a decline in mitochondrial biogenesis; upregulation of nuclear factor- κB (NF- κB), leading to inflammation; and decreased expression and phosphorylation of forkhead box protein O1 (FOXO1) and FOXO3, transcription factors (TFs) that participate in cytoprotection. This multi-pathway derangement leads to cellular stress, induction of the senescence-associated secretory pathway (SASP), and senescence. CGAS, cGMP-AMP synthase; DAMP, damage-associated molecular pattern; DNM1L, dynamin 1-like protein; FIS1, mitochondrial fission 1 protein; MFN, mitofusin; mtDNA, mitochondrial DNA; NRF1, nuclear respiratory factor 1; NRF2, nuclear factor erythroid 2-related factor 2; OPA1, mitochondrial dynamin-like 120 kDa protein; p62, sequestosome 1; PARP, poly[ADP-ribose] polymerase; parkin, E3 ubiquitin-protein ligase parkin; PINK1, serine/threonine-protein kinase PINK1; STING, stimulator of interferon genes protein; TBK1, serine/threonine-protein kinase TBK1; TFAM, mitochondrial transcription factor A; TLR9, Toll-like receptor 9.

Possible Homo sapiens genes, matched automatically to the figure's text: FIS1, MEN1, OPA1, FOXO1, FOXO3, F3, SIRT1, MFN2, NFE2L2, NRF1, TFAM, TF, PINK1, TLR9, CGAS, TBK1, MFN1
